L-kynurenine degradation in Xanthomonas euvesicatoria pv. vesicatoria (strain 85-10) (Xanthomonas campestris pv. vesicatoria)

Class: Amino-acid degradation

Sub-pathway: L-alanine and anthranilate from L-kynurenine
Step 1 of 1: Kynureninase, gene kynU (XCV1642), UniProt Q3BV40, EC 3.7.1.3
  L-kynurenine + H2O = anthranilate + L-alanine + H(+) [RHEA:16813]
  3-hydroxy-L-kynurenine + H2O = 3-hydroxyanthranilate + L-alanine + H(+) [RHEA:25143]
  Cofactors: pyridoxal 5'-phosphate
  Function: Catalyzes the cleavage of L-kynurenine (L-Kyn) and L-3-hydroxykynurenine (L-3OHKyn) into anthranilic acid (AA) and 3-hydroxyanthranilic acid (3-OHAA), respectively.
  Evidence for the pathway: by sequence model
